# STAT6 (signal transducer and activator of transcription 6)

Organism: Homo sapiens
Source: OmniPath curated transcription factor targets

Targets, with the resources that list them (356):
- ATN1: PAZAR; PMID 21828071
- RHOA: CollecTRI, DoRothEA, ExTRI, GEREDB, JASPAR, TRRUST; PMID 19857574, 20006706, 20859068
- HVCN1: PAZAR; PMID 21828071
- BMF: PAZAR; PMID 21828071
- DIPK1A (divergent protein kinase domain 1A): PAZAR; PMID 21828071
- DLST: PAZAR; PMID 21828071
- SETD1B: PAZAR; PMID 21828071
- KAT5: PAZAR; PMID 21828071
- ENSA: PAZAR; PMID 21828071
- ATOSA: PAZAR; PMID 21828071
- EGLN3: CollecTRI, DoRothEA, TRRUST; PMID 18342537
- KAT7: PAZAR; PMID 21828071
- CCL11 (C-C motif chemokine ligand 11): CollecTRI, CytReg, DoRothEA, ExTRI, GEREDB, TRRUST; PMID 10586089, 11254707, 11415942, 14660485, 15166478, 15972682, 17541284, 19265112 and 3 more
- PHF21A: PAZAR; PMID 21828071
- ADAT1: PAZAR; PMID 21828071
- FMNL3: PAZAR; PMID 21828071
- DDX19A: PAZAR; PMID 21828071
- GALC (galactosylceramidase): PAZAR; PMID 21828071
- PEX19: PAZAR; PMID 21828071
- ZNF384: PAZAR; PMID 21828071
- SLC15A4: PAZAR; PMID 21828071
- FAM107B: PAZAR; PMID 21828071
- NAA60: PAZAR; PMID 21828071
- DAAM1: PAZAR; PMID 21828071
- POU4F1: PAZAR; PMID 21828071
- NUP37: PAZAR; PMID 21828071
- CDC27: PAZAR; PMID 21828071
- EP400 (E1A binding protein p400): PAZAR; PMID 21828071
- MRPS14: PAZAR; PMID 21828071
- SWAP70: PAZAR; PMID 21828071
- AHNAK: PAZAR; PMID 21828071
- C14orf132 (chromosome 14 open reading frame 132): PAZAR; PMID 21828071
- RAP1A: PAZAR; PMID 21828071
- CTTN: PAZAR; PMID 21828071
- NPLOC4 (NPL4 homolog, ubiquitin recognition factor): PAZAR; PMID 21828071
- CNR1 (cannabinoid receptor 1): CollecTRI, DoRothEA, ExTRI, TRRUST; PMID 17041005, 18156315
- CHST15: PAZAR; PMID 21828071
- FOSB: CollecTRI, DoRothEA, TRRUST; PMID 18342537
- FOXN3: PAZAR; PMID 21828071
- BUB1B: PAZAR; PMID 21828071
- MDM2: PAZAR; PMID 21828071
- FUBP1: PAZAR; PMID 21828071
- FMO1: PAZAR; PMID 21828071
- COL1A1: CollecTRI, DoRothEA, ExTRI, TRRUST; PMID 14603527
- HIPK3: PAZAR; PMID 21828071
- KLF12: PAZAR; PMID 21828071
- TARS2: PAZAR; PMID 21828071
- PMF1: PAZAR; PMID 21828071
- SERINC4: PAZAR; PMID 21828071
- PBLD: PAZAR; PMID 21828071
- KSR2: PAZAR; PMID 21828071
- UBL3: PAZAR; PMID 21828071
- ATXN2L: PAZAR; PMID 21828071
- ZNF365: PAZAR; PMID 21828071
- CYSLTR1: CollecTRI, DoRothEA, HOCOMOCO, JASPAR, TRRUST; PMID 16210619
- FCER2: CollecTRI, DoRothEA, ExTRI, TRRUST; PMID 12070780, 9686563, 9796920
- TSR1: PAZAR; PMID 21828071
- EARS2: PAZAR; PMID 21828071
- CSDE1: PAZAR; PMID 21828071
- CYP11A1: PAZAR; PMID 21828071
- IGHA2: PAZAR; PMID 21828071
- ITPKB: PAZAR; PMID 21828071
- ASB2: PAZAR; PMID 21828071
- RMI2: PAZAR; PMID 21828071
- CLN3: PAZAR; PMID 21828071
- BLOC1S1: PAZAR; PMID 21828071
- C1orf74: PAZAR; PMID 21828071
- SRSF5: PAZAR; PMID 21828071
- IL1R1: CollecTRI, DoRothEA, TRRUST; PMID 8757327
- TOB1: PAZAR; PMID 21828071
- NRBF2: PAZAR; PMID 21828071
- SLC41A1: PAZAR; PMID 21828071
- MAGOHB (mago homolog B, exon junction complex subunit): PAZAR; PMID 21828071
- LRR1: PAZAR; PMID 21828071
- SAR1A: PAZAR; PMID 21828071
- ARID5B: PAZAR; PMID 21828071
- ZBTB25: PAZAR; PMID 21828071
- ANAPC5: PAZAR; PMID 21828071
- CAMK1D: PAZAR; PMID 21828071
- CRYBG2 (crystallin beta-gamma domain containing 2): PAZAR; PMID 21828071
- WEE1: PAZAR; PMID 21828071
- GSTO2: PAZAR; PMID 21828071
- ALOX15: CollecTRI, DoRothEA, ExTRI, GEREDB, HOCOMOCO, JASPAR, TRRUST; PMID 10657944, 11509556, 12517954, 18799463, 23285160
- COPS3: PAZAR; PMID 21828071
- CLEC16A: PAZAR; PMID 21828071
- NUDT5: PAZAR; PMID 21828071
- SORL1 (sortilin related receptor 1): PAZAR; PMID 21828071
- TMEM201: PAZAR; PMID 21828071
- MEGF11 (multiple EGF like domains 11): PAZAR; PMID 21828071
- DUSP1: CollecTRI, DoRothEA, TRRUST; PMID 18342537
- ZNF710: PAZAR; PMID 21828071
- WDR59: PAZAR; PMID 21828071
- ADSS2: PAZAR; PMID 21828071
- INPP5A: PAZAR; PMID 21828071
- PPT1: PAZAR; PMID 21828071
- MAML2: PAZAR; PMID 21828071
- SLC2A1: PAZAR; PMID 21828071
- TCP11L2: PAZAR; PMID 21828071
- TAGLN2: PAZAR; PMID 21828071
- PARD3: PAZAR; PMID 21828071
- LRRC32: PAZAR; PMID 21828071
- CNR2: PAZAR; PMID 21828071
- CNPY2: PAZAR; PMID 21828071
- HBQ1: PAZAR; PMID 21828071
- TASOR2: PAZAR; PMID 21828071
- GIPC2: PAZAR; PMID 21828071
- WASHC4: PAZAR; PMID 21828071
- LRRK1: PAZAR; PMID 21828071
- CAMK2G: PAZAR; PMID 21828071
- EXO5 (exonuclease 5): PAZAR; PMID 21828071
- FOXK2: PAZAR; PMID 21828071
- HIVEP3: PAZAR; PMID 21828071
- C1RL: PAZAR; PMID 21828071
- ZW10: PAZAR; PMID 21828071
- KLF4: CollecTRI, SIGNOR; PMID 22378047, 25934862
- SLAMF6: PAZAR; PMID 21828071
- FCHSD2: PAZAR; PMID 21828071
- STAMBPL1: PAZAR; PMID 21828071
- CORO2B: PAZAR; PMID 21828071
- FCRL1: PAZAR; PMID 21828071
- ERRFI1 (ERBB receptor feedback inhibitor 1): PAZAR; PMID 21828071
- ADAM8: PAZAR; PMID 21828071
- ADPRHL1: PAZAR; PMID 21828071
- SYT1: PAZAR; PMID 21828071
- TLR4: CollecTRI, DoRothEA, ExTRI, TRRUST; PMID 16433852
- BCAS3 (BCAS3 microtubule associated cell migration factor): PAZAR; PMID 21828071
- ALOX12: CollecTRI, DoRothEA, TRRUST; PMID 10657944
- MAST2: PAZAR; PMID 21828071
- FCSK: PAZAR; PMID 21828071
- DAD1: PAZAR; PMID 21828071
- CFAP251: PAZAR; PMID 21828071
- EDEM3 (ER degradation enhancing alpha-mannosidase like protein 3): PAZAR; PMID 21828071
- PRICKLE1: PAZAR; PMID 21828071
- CHRNA7: PAZAR; PMID 21828071
- TRIM37: PAZAR; PMID 21828071
- VDR: PAZAR; PMID 21828071
- SLC26A4: CollecTRI, DoRothEA, ExTRI, HOCOMOCO, JASPAR, SIGNOR, TRRUST; PMID 21814192, 24429829
- SUGT1: PAZAR; PMID 21828071
- RIMKLB: PAZAR; PMID 21828071
- MRPL58: PAZAR; PMID 21828071
- ITGA2B: CollecTRI, DoRothEA, ExTRI, HOCOMOCO, TRRUST; PMID 20652946
- SEPTIN12: PAZAR; PMID 21828071
- NFATC3: PAZAR; PMID 21828071
- ZZZ3: PAZAR; PMID 21828071
- TGIF1: KEGG
- NUP133 (nucleoporin 133): PAZAR; PMID 21828071
- PLXNA2 (plexin A2): PAZAR; PMID 21828071
- PTPMT1 (protein tyrosine phosphatase mitochondrial 1): PAZAR; PMID 21828071
- EHD1: PAZAR; PMID 21828071
- TAF1D: PAZAR; PMID 21828071
- RBM15: PAZAR; PMID 21828071
- GDI2: PAZAR; PMID 21828071
- NUAK2: PAZAR; PMID 21828071
- EHF: PAZAR; PMID 21828071
- NCOR2: PAZAR; PMID 21828071
- IRF8: PAZAR; PMID 21828071
- DDHD1: PAZAR; PMID 21828071
- PEX14: PAZAR; PMID 21828071
- CCN1: PAZAR; PMID 21828071
- MEF2A: PAZAR; PMID 21828071
- DDX54: PAZAR; PMID 21828071
- FBN1 (fibrillin 1): PAZAR; PMID 21828071
- HMOX2: PAZAR; PMID 21828071
- KCNN3: PAZAR; PMID 21828071
- STK38L: PAZAR; PMID 21828071
- NSL1: PAZAR; PMID 21828071
- PAFAH2: PAZAR; PMID 21828071
- VAV3: PAZAR; PMID 21828071
- RNASEH2C (ribonuclease H2 subunit C): PAZAR; PMID 21828071
- PPM1D (protein phosphatase, Mg2+/Mn2+ dependent 1D): PAZAR; PMID 21828071
- RNLS: PAZAR; PMID 21828071
- NPRL3: PAZAR; PMID 21828071
- TMEM11: PAZAR; PMID 21828071
- FADD: PAZAR; PMID 21828071
- LAPTM5: PAZAR; PMID 21828071
- ZC3H12A: PAZAR; PMID 21828071
- IFNLR1: PAZAR; PMID 21828071
- PALD1: PAZAR; PMID 21828071
- CLP1: PAZAR; PMID 21828071
- KLC2: PAZAR; PMID 21828071
- ZNF286A: PAZAR; PMID 21828071
- CNTNAP4: PAZAR; PMID 21828071
- MS4A5: PAZAR; PMID 21828071
- LY9: PAZAR; PMID 21828071
- CIITA: PAZAR; PMID 21828071
- KIAA1549L: PAZAR; PMID 21828071
- ANKRD49 (ankyrin repeat domain 49): PAZAR; PMID 21828071
- ZNF219: PAZAR; PMID 21828071
- ETS1: PAZAR; PMID 21828071
- UBN1: PAZAR; PMID 21828071
- PNN: PAZAR; PMID 21828071
- CSK: PAZAR; PMID 21828071
- CISH: CollecTRI, DoRothEA, ExTRI, KEGG, TRRUST; PMID 18194215, 18342537
- DDB2: PAZAR; PMID 21828071
- WDR89: PAZAR; PMID 21828071
- CD247: PAZAR; PMID 21828071
- INO80: PAZAR; PMID 21828071
- ISG20: PAZAR; PMID 21828071
- MED24: PAZAR; PMID 21828071
- PTPRE: PAZAR; PMID 21828071
- PARP1: PAZAR; PMID 21828071
- SVIP: PAZAR; PMID 21828071
- LACC1: PAZAR; PMID 21828071
- LPXN: PAZAR; PMID 21828071
- SNX29: PAZAR; PMID 21828071
- CAMTA1: PAZAR; PMID 21828071
- IGHA1: PAZAR; PMID 21828071
- WRAP53: PAZAR; PMID 21828071
- FGF11: PAZAR; PMID 21828071
- KLF13: PAZAR; PMID 21828071
- PTGS2: CollecTRI, DoRothEA, ExTRI, HTRI, HTRIdb, TRRUST; PMID 17237818
- TVP23C: PAZAR; PMID 21828071
- VMP1 (vacuole membrane protein 1): PAZAR; PMID 21828071
- TARDBP: PAZAR; PMID 21828071
- FAHD1: PAZAR; PMID 21828071
- ATP5MC1: PAZAR; PMID 21828071
- PABPC4: PAZAR; PMID 21828071
- C12orf57: PAZAR; PMID 21828071
- AURKAIP1: PAZAR; PMID 21828071
- RSL24D1: PAZAR; PMID 21828071
- CYB5D1: PAZAR; PMID 21828071
- IRF4: ARACNe-GTEx, CollecTRI, DoRothEA, TRRUST; PMID 10601358
- SELPLG: PAZAR; PMID 21828071
- CUL5 (cullin 5): PAZAR; PMID 21828071
- MYO1D: PAZAR; PMID 21828071
- TUT1: PAZAR; PMID 21828071
- CNTROB: PAZAR; PMID 21828071
- SELE: CollecTRI, DoRothEA, ExTRI, TRRUST; PMID 9092569
- ZKSCAN2: PAZAR; PMID 21828071
- TNFRSF12A: PAZAR; PMID 21828071
- SRP14: PAZAR; PMID 21828071
- ORMDL3: CollecTRI, DoRothEA, ExTRI, TRRUST; PMID 23461825
- MTFR1L: PAZAR; PMID 21828071
- NTN3: PAZAR; PMID 21828071
- MTHFD1: PAZAR; PMID 21828071
- FOS: CollecTRI, DoRothEA, FANTOM4, TRRUST; PMID 11922943, 18342537
- SPATA33: PAZAR; PMID 21828071
- MEF2D: PAZAR; PMID 21828071
- USP21: PAZAR; PMID 21828071
- CD40: ARACNe-GTEx, CollecTRI, DoRothEA, ExTRI, TRRUST; PMID 11086058, 19801646
- DTX1 (deltex E3 ubiquitin ligase 1): PAZAR; PMID 21828071
- ZBTB42: PAZAR; PMID 21828071
- KLHDC4: PAZAR; PMID 21828071
- CHFR: PAZAR; PMID 21828071
- CIAO2A: PAZAR; PMID 21828071
- SLX4: PAZAR; PMID 21828071
- RPL26: CollecTRI, ExTRI, PAZAR; PMID 11544308, 21828071
- TMEM107: PAZAR; PMID 21828071
- OPRM1: CollecTRI, DoRothEA, TRRUST; PMID 20828825
- IL13: CollecTRI, CytReg, DoRothEA, ExTRI, TRRUST; PMID 11415942, 12776189, 16084752, 17142763, 20308800
- PLXNC1: PAZAR; PMID 21828071
- RFC3: PAZAR; PMID 21828071
- COL1A2: CollecTRI, DoRothEA, ExTRI, TRRUST; PMID 12905482, 14603527
- OSGEP: PAZAR; PMID 21828071
- RUNX3 (RUNX family transcription factor 3): PAZAR; PMID 21828071
- PHB1: PAZAR; PMID 21828071
- XYLT1: PAZAR; PMID 21828071
- GPR19: PAZAR; PMID 21828071
- PPCDC: PAZAR; PMID 21828071
- DHRS12: PAZAR; PMID 21828071
- CCL26: CollecTRI, CytReg, DoRothEA, ExTRI, TRRUST; PMID 11544308, 15589317, 16084752, 16810739, 18191727, 18342537, 19419769, 21325281 and 1 more
- SLC2A5: PAZAR; PMID 21828071
- IL4 (interleukin 4): CollecTRI, CytReg, DoRothEA, ExTRI, KEGG, TRRUST; PMID 10364072, 10369418, 10373589, 10528163, 10820389, 10982806, 11150515, 11544308 and 44 more
- RPL41: PAZAR; PMID 21828071
- BANF1: PAZAR; PMID 21828071
- HSD3B2: CollecTRI, DoRothEA, ExTRI, SIGNOR, TRRUST; PMID 15632317
- SFXN3 (sideroflexin 3): PAZAR; PMID 21828071
- CBFA2T3 (CBFA2/RUNX1 partner transcriptional co-repressor 3): PAZAR; PMID 21828071
- RPL23: PAZAR; PMID 21828071
- CYB561D1 (cytochrome b561 family member D1): PAZAR; PMID 21828071
- USP2: PAZAR; PMID 21828071
- ALDH3B2: PAZAR; PMID 21828071
- FUS: PAZAR; PMID 21828071
- SYVN1: PAZAR; PMID 21828071
- ATP6V0C: PAZAR; PMID 21828071
- MGRN1: PAZAR; PMID 21828071
- SIRT1: PAZAR; PMID 21828071
- ENO4: PAZAR; PMID 21828071
- BIRC3: PAZAR; PMID 21828071
- BANP (BTG3 associated nuclear protein): PAZAR; PMID 21828071
- INHBE: PAZAR; PMID 21828071
- STIL: PAZAR; PMID 21828071
- SERF2: PAZAR; PMID 21828071
- RBM20: PAZAR; PMID 21828071
- SMG7: PAZAR; PMID 21828071
- ELK3: PAZAR; PMID 21828071
- IFT46: PAZAR; PMID 21828071
- RPGRIP1L: PAZAR; PMID 21828071
- ATE1: PAZAR; PMID 21828071
- NSMCE1: PAZAR; PMID 21828071
- ADRA2B: CollecTRI, DoRothEA, TRRUST; PMID 15037199
- CALML6: PAZAR; PMID 21828071
- MYSM1: PAZAR; PMID 21828071
- PHLDA1: PAZAR; PMID 21828071
- LRRC59: PAZAR; PMID 21828071
- RIC8B: PAZAR; PMID 21828071
- GNS: PAZAR; PMID 21828071
- DCLRE1B: PAZAR; PMID 21828071
- GRIP1: PAZAR; PMID 21828071
- IL4R: CollecTRI, ExTRI, KEGG, PAZAR; PMID 8810328, 21828071
- TRIM25: PAZAR; PMID 21828071
- ARRDC4: PAZAR; PMID 21828071
- KAZALD1: PAZAR; PMID 21828071
- ALOX5: PAZAR; PMID 21828071
- SLC25A28: PAZAR; PMID 21828071
- UNC45B: PAZAR; PMID 21828071
- CCDC77: PAZAR; PMID 21828071
- E2F2: PAZAR; PMID 21828071
- DISP3 (dispatched RND transporter family member 3): PAZAR; PMID 21828071
- PFKFB3: PAZAR; PMID 21828071
- ATF7: PAZAR; PMID 21828071
- KLHL12: PAZAR; PMID 21828071
- SSH2 (slingshot protein phosphatase 2): PAZAR; PMID 21828071
- MBTPS1: PAZAR; PMID 21828071
- ACCS: PAZAR; PMID 21828071
- DDX23: PAZAR; PMID 21828071
- STAT1: CollecTRI, DoRothEA, TRRUST; PMID 19440213
- KMT5A: PAZAR; PMID 21828071
- HELLS (helicase, lymphoid specific): PAZAR; PMID 21828071
- ATF1: PAZAR; PMID 21828071
- NOC3L (NOC3 like DNA replication regulator): PAZAR; PMID 21828071
- ACY3: PAZAR; PMID 21828071
- RPAIN: PAZAR; PMID 21828071
- CYP2E1: CollecTRI, DoRothEA, GEREDB, TRRUST; PMID 20723539
- IL2: KEGG
- ATP1A1 (ATPase Na+/K+ transporting subunit alpha 1): PAZAR; PMID 21828071
- CXCL8: CollecTRI, CytReg, DoRothEA, ExTRI, GEREDB, TRRUST; PMID 16004996, 19419769
- AKT3: PAZAR; PMID 21828071
- MT-CO2: DoRothEA, HTRIdb; PMID 17237818
- PEBP1: PAZAR; PMID 21828071
- PSAP: PAZAR; PMID 21828071
- PRKCH: PAZAR; PMID 21828071
- ADAR: PAZAR; PMID 21828071
- CCL17: CollecTRI, CytReg, DoRothEA, DoRothEA-A, HTRI, HTRIdb, TRRUST; PMID 16810739, 18191727, 25824485
- SELP: CollecTRI, DoRothEA, ExTRI, TRRUST; PMID 10364072
- CACYBP: PAZAR; PMID 21828071
- CDKN2A (cyclin dependent kinase inhibitor 2A): CollecTRI, DoRothEA, HTRI, HTRIdb; PMID 19340300
- WASHC2A: PAZAR; PMID 21828071
- PTGR2: PAZAR; PMID 21828071
- TSR3 (TSR3 ribosome maturation factor): PAZAR; PMID 21828071
- C10orf105: PAZAR; PMID 21828071
- GTF2A1: PAZAR; PMID 21828071
- SOCS1: CollecTRI, DoRothEA, DoRothEA-A, ExTRI, JASPAR, KEGG, PAZAR, SIGNOR, TRRUST; PMID 15199062, 17093501, 18342537, 21828071
- PLD2: PAZAR; PMID 21828071
- PIM1: KEGG-MEDICUS
- KBTBD7: PAZAR; PMID 21828071
- HNRNPH3: PAZAR; PMID 21828071
- ARMH1: PAZAR; PMID 21828071
- UBE3A: PAZAR; PMID 21828071
- MDP1: PAZAR; PMID 21828071
- ARHGEF17: PAZAR; PMID 21828071
- C1orf174: PAZAR; PMID 21828071
- CCNT1: PAZAR; PMID 21828071
- DRAP1: PAZAR; PMID 21828071
- SNAP47 (synaptosome associated protein 47): PAZAR; PMID 21828071
- SIDT1: CollecTRI, DoRothEA, HOCOMOCO, TRRUST; PMID 18342537
